Organism: Xenopus tropicalis (Western clawed frog) (Silurana tropicalis)

Member: UbiA prenyltransferase domain-containing protein 1, gene ubiad1, UniProt Q28HR4, EC 2.5.1.-, 2.5.1.39
  menadiol + (2E,6E,10E)-geranylgeranyl diphosphate => menaquinol-4 + diphosphate [RHEA:74083]
  all-trans-decaprenyl diphosphate + 4-hydroxybenzoate => 4-hydroxy-3-(all-trans-decaprenyl)benzoate + diphosphate [RHEA:44564]
  Location: Endoplasmic reticulum membrane; Multi-pass membrane protein. Golgi apparatus membrane; Multi-pass membrane protein. Mitochondrion membrane; Multi-pass membrane protein
  Evidence for the pathway: by similarity

Pathway: menaquinone biosynthesis (quinol/quinone metabolism) in Xenopus tropicalis (Western clawed frog) (Silurana tropicalis).
